Pathway figure: Dopamine and extinction: A convergence of theory with fear and reward circuitry
Paper: Dopamine and extinction: A convergence of theory with fear and reward circuitry. Antony D. Abraham, et al. Neurobiol Learn Mem. ;0:65-77. PMC3927738, Figure 1
Candidate Homo sapiens genes, from OCR of the figure and alias matching: PLCB2, PLCD3, PLCE1, CAMK2B, TMTC1, PLCB4, PRKCB, PLCB3, PLCZ1, PRKACB, PRKAR1A, PPP1R1B, PRKD3, PRKACG, PLCB1, PRKCH, PLCD4, PRKAR1B, PRKAR2A, PRKCG, PRKCI, PLCG2, PRKACA, PLCG1, PRKCA, PRKCQ, PRKCZ, PRKCE, PLCD1, PRKAR2B, PRKCD

Caption: Activation of Gαs/olf proteins on D1-like receptors stimulates adenylate cyclase (). Adenylate cyclase induces production of cyclic adenosine monophosphate (cAMP), leading to activation of protein kinase A, (PKA). PKA generates cellular signaling cascades necessary for long-term plasticity. PKA also induces phosphorylation of dopamine- and cAMP-regulated neuronal phosphoprotein (DARPP-32), which inhibits protein phosphatase 1 (PP1). Inhibitory interactions between DARPP-32 and PP1 regulate neural plasticity through extracellular signal-regulated kinase (ERK) pathways (Valjent et al., 2004). Activation of Gαi/o proteins on D2-like receptors inhibits adenylyl cyclase, regulating cAMP activity. The phospholipase C pathway can be induced by Gβ and Gγ proteins from D2 receptors, G proteins from D1-like receptors, or G proteins from D1-D2 heteromers. These convergent pathways regulate the PLC-mediated cleavage of the phospholipid phosphatidylinositol 4,5-bisphosphate (PIP2) into inositol 1,4,5-trisphosphate (IP3) and diacyl glycerol (DAG). DAG activity regulates protein kinase C, while IP3 binding to IP3 receptors in the endoplasmic reticulum increases intracellular calcium (Ca2+) levels. Increased Ca2+ levels leads to activation of protein phosphatase 2B (PP2B) and Ca2+/calmodulin-dependent protein kinase II (CaMKII) signaling cascades that have been identified as regulators of long-term plasticity. Expression of these different dopamine receptor types varies across neuronal populations innervated by dopamine neurons.
